# S-(Phenylacetothiohydroximoyl)-L-cysteine
KEGG compound C17237

Properties:
  Formula: C11H14N2O3S
  Exact mass: 254.0725
  Mol weight: 254.31

Reactions:
  (Z)-Phenylacetaldehyde oxime + L-Cysteine + NADPH + Oxygen + H+ <=> S-(Phenylacetothiohydroximoyl)-L-cysteine + NADP+ + 2 H2O (R08653, EC 1.14.-.-)
  S-(Phenylacetothiohydroximoyl)-L-cysteine + H2O <=> Phenylacetothiohydroximate + Pyruvate + Ammonia (R08654, EC 4.4.1.-)
  (E)-Phenylacetaldoxime + L-Cysteine + NADPH + Oxygen + H+ <=> S-(Phenylacetothiohydroximoyl)-L-cysteine + NADP+ + 2 H2O (R10670, EC 1.14.14.45, 1.14.-.-)

Pathways:
  2-Oxocarboxylic acid metabolism (map01210)

Cross-references:
  PubChem: 96023645
  ChEBI: 80979
  J-GLOBAL: J2.806.183H
